Relations of Homo sapiens ENO1-AS1 in Comparative Toxicogenomics Database, through Pathway Commons

ENO1-AS1 is affected by cisplatin [PMID 27392435]; propofol [PMID 35238236]; valproic acid [PMID 28001369].